Fcna (MGI:MGI:1340905)
Organism: Mus musculus
Type: Gene Ontology causal activity model

Annotated activities:
- Fcna has carbohydrate derivative binding [direct assay: PMID 16328467]
- Fcna acts causally upstream of or within complement activation, lectin pathway [direct assay: PMID 16328467]
- Fcna has protein binding; input Masp2 [physical interaction: PMID 16328467]